# Histidine conversion to urocanic acid
KEGG network element N01932, Homo sapiens
Type: Reference

[Definition]
His -- HAL -> UCA

[Steps]
(1) His (L-Histidine) is converted or moved to UCA (Urocanate) by HAL.

[Metabolites]
* L-Histidine (C00135)
* Urocanate (C00785)

[Genes]
* HAL; histidine ammonia-lyase (GeneID 3034)

[Network maps]
* Cornified envelope formation (nt06545)

[Pathways]
* Cornified envelope formation (hsa04382)

[References]
* Hoober JK and Eggink LL. The Discovery and Function of Filaggrin. Int J Mol Sci 23:ijms23031455 (2022) PMID:35163390
* Barresi C et al. Increased sensitivity of histidinemic mice to UVB radiation suggests a crucial role of endogenous urocanic acid in photoprotection. J Invest Dermatol 131:188-94 (2011) PMID:20686493
